MNXR185046: methylsterol monooxygenase

Reaction: 4alpha-hydroxymethyl-4beta-methyl-5alpha-cholest-7-en-3beta-ol (MNXM1370954) + 2 FERRICYTOCHROME-B5 (MNXM726595) + H2O (WATER) = 2 FERROCYTOCHROME-B5 (MNXM726613) + 4,4-dimethyl-5alpha-cholest-7-en-3beta-ol (MNXM728180) + O2 (MNXM735438)
Not balanced or not checked.
Compounds:
- 4alpha-hydroxymethyl-4beta-methyl-5alpha-cholest-7-en-3beta-ol (MNXM1370954; chebi:146140), C29H50O2, charge 0, SMILES CC(C)CCC[C@@H](C)[C@H]1CC[C@H]2C3=CC[C@H]4[C@](C)(CO)[C@@H](O)CC[C@]4(C)[C@H]3CC[C@]12C
- FERRICYTOCHROME-B5 (MNXM726595; seedM:cpd27029), C34H30FeN4O4*, charge -1, SMILES [*][Fe-]123N4C5=CC6=C(C=C)C(C)=C(C=C7C(C)=C(CCC(=O)[O-])C(=[N+]71)[CH+]C1=C(CCC(=O)[O-])C(C)=C(C=C4C(C=C)=C5C)N12)N63
- H2O (WATER; mnx:WATER), H2O, charge 0, SMILES [H]O[H]
- FERROCYTOCHROME-B5 (MNXM726613; seedM:cpd27031), C34H30FeN4O4*, charge -2, SMILES [*][Fe-2]123N4C5=CC6=C(C=C)C(C)=C(C=C7C(C)=C(CCC(=O)[O-])C(=[N+]71)[CH+]C1=C(CCC(=O)[O-])C(C)=C(C=C4C(C=C)=C5C)N12)N63
- 4,4-dimethyl-5alpha-cholest-7-en-3beta-ol (MNXM728180; chebi:16455), C29H50O, charge 0, SMILES CC(C)CCC[C@@H](C)[C@H]1CC[C@H]2C3=CC[C@H]4C(C)(C)[C@@H](O)CC[C@]4(C)[C@H]3CC[C@]12C
- O2 (MNXM735438; chebi:15379), O2, charge 0, SMILES O=O

The same reaction in each source database:
- ModelSEED rxn43255 (methylsterol monooxygenase): O2 + 2 H+ + 4,4-Dimethyl-5alpha-cholest-7-en-3beta-ol + 2 FERROCYTOCHROME-B5 = H2O + 4beta-Hydroxymethyl-4alpha-methyl-5alpha-cholest-7-en-3beta-ol + 2 FERRICYTOCHROME-B5
